Diphosphate (part 3 of 3)
KEGG compound C00013

## Reactions
ATP + 6-Methylsalicylate + CoA <=> AMP + Diphosphate + 6-Methylsalicylyl-CoA (R11370, EC 6.2.1.-)
(8S)-3',8-Cyclo-7,8-dihydroguanosine 5'-triphosphate + H2O <=> Precursor Z + Diphosphate (R11372, EC 4.6.1.17)
ATP + (R)-2-Aza-beta-tyrosine + Peptidyl-carrier protein <=> AMP + Diphosphate + (R)-2-Aza-beta-tyrosyl-[pcp] (R11392, EC 6.2.1.-)
CTP + 8-Amino-3,8-dideoxy-D-manno-octulosonate <=> Diphosphate + CMP-8-amino-3,8-dideoxy-beta-D-manno-octulosonate (R11396, EC 2.7.7.90)
GTP + Valienol 1-phosphate <=> Diphosphate + GDP-valienol (R11402, EC 2.7.7.91)
Presqualene diphosphate + H2O <=> Hydroxysqualene + Diphosphate (R11410, EC 4.2.3.156)
CTP + 3-Deoxy-D-glycero-D-galacto-non-2-ulopyranosonate <=> Diphosphate + CMP-3-deoxy-D-glycero-D-galacto-non-2-ulopyranosonate (R11441, EC 2.7.7.92)
Geranylgeranyl diphosphate + Bacteriochlorophyllide a <=> Geranylgeranyl bacteriochlorophyllide a + Diphosphate (R11514, EC 2.5.1.133)
ATP + Malonyl-[acyl-carrier protein] + L-Glutamine + H2O <=> AMP + Diphosphate + Malonamoyl-[acyl-carrier protein] + L-Glutamate (R11515, EC 6.3.5.-)
Bacteriochlorophyllide b + Geranylgeranyl diphosphate <=> Geranylgeranyl bacteriochlorophyllide b + Diphosphate (R11517, EC 2.5.1.133)
ATP + 17-(4-Hydroxyphenyl)heptadecanoate <=> Diphosphate + 17-(4-Hydroxyphenyl)heptadecanoyl adenylate (R11537, EC 6.2.1.51)
ATP + 19-(4-Hydroxyphenyl)nonadecanoate <=> Diphosphate + 19-(4-Hydroxyphenyl)nonadecanoyl adenylate (R11538, EC 6.2.1.51)
ATP + D-Ribose 5-phosphate <=> Diphosphate + ADP-ribose (R11553, EC 2.7.7.96)
ATP + 3-Hydroxy-4-methylanthranilate <=> Diphosphate + (3-Hydroxy-4-methylanthranilyl)adenylate (R11554, EC 2.7.7.97)
Molybdoenzyme molybdenum cofactor + GTP <=> Guanylyl molybdenum cofactor + Diphosphate (R11581, EC 2.7.7.77)
Molybdoenzyme molybdenum cofactor + CTP <=> Cytidylyl molybdenum cofactor + Diphosphate (R11582, EC 2.7.7.76)
Geranyl diphosphate + Umbelliferone <=> Diphosphate + 8-Geranylumbelliferone (R11602, EC 2.5.1.138)
Geranyl diphosphate + Esculetin <=> Diphosphate + 8-Geranylesculetin (R11603, EC 2.5.1.138)
ATP + 4-Hydroxybenzoate <=> Diphosphate + 4-Hydroxybenzoyl-adenylate (R11608, EC 6.2.1.50)
Dimethylallyl diphosphate + 2-Acylphloroglucinol <=> Diphosphate + 2-Acyl-4-prenylphloroglucinol (R11609, EC 2.5.1.136)
Dimethylallyl diphosphate + 2-Acyl-4-prenylphloroglucinol <=> Diphosphate + 2-Acyl-4,6-bisprenylphloroglucinol (R11610, EC 2.5.1.137)
Dimethylallyl diphosphate + 2-Acyl-4,6-bisprenylphloroglucinol <=> Diphosphate + 2-Acyl-4,6,6-trisprenylcyclohexa-2,4-dien-1-one (R11611, EC 2.5.1.137)
ATP + L-Carnitine + CoA <=> AMP + Diphosphate + L-Carnitinyl-CoA (R11632, EC 6.2.1.48)
L-2-Aminoadipate 6-semialdehyde + NADP+ + AMP + Diphosphate <=> L-2-Aminoadipate + NADPH + H+ + ATP (R11679, EC 1.2.1.95)
ATP + L-Isoleucine + Acetoacetyl-CoA <=> AMP + Diphosphate + Tenuazonic acid + CoA (R11723, EC 6.3.2.50)
(2R,3S)-2-Alkyl-3-hydroxyalkanoate + ATP <=> cis-3-Alkyl-4-alkyloxetan-2-one + AMP + Diphosphate (R11775, EC 6.1.3.1)
(+)-Kolavenyl diphosphate + H2O <=> (+)-Kolavelool + Diphosphate (R11787, EC 3.1.7.12)
trans,trans-Farnesyl diphosphate + H2O <=> (+)-Isoafricanol + Diphosphate (R11822, EC 4.2.3.157)
Geranylgeranyl diphosphate <=> (-)-Spiroviolene + Diphosphate (R11823, EC 4.2.3.158)
Geranylgeranyl diphosphate <=> Tsukubadiene + Diphosphate (R11824, EC 4.2.3.159)
trans,trans-Farnesyl diphosphate <=> (2S,3R,6S,9S)-(-)-Protoillud-7-ene + Diphosphate (R11825, EC 4.2.3.160)
trans,trans-Farnesyl diphosphate <=> (3S)-(+)-Asterisca-2(9),6-diene + Diphosphate (R11826, EC 4.2.3.161)
trans,trans-Farnesyl diphosphate <=> (-)-alpha-Amorphene + Diphosphate (R11827, EC 4.2.3.162)
trans,trans-Farnesyl diphosphate + H2O <=> (+)-Corvol ether B + Diphosphate (R11828, EC 4.2.3.163)
trans,trans-Farnesyl diphosphate <=> (+)-Eremophilene + Diphosphate (R11829, EC 4.2.3.164)
trans,trans-Farnesyl diphosphate <=> (1R,4R,5S)-(-)-Guaia-6,10(14)-diene + Diphosphate (R11830, EC 4.2.3.165)
trans,trans-Farnesyl diphosphate + H2O <=> (+)-(1E,4E,6S,7R)-Germacra-1(10),4-dien-6-ol + Diphosphate (R11831, EC 4.2.3.166)
Geranylgeranyl diphosphate + H2O <=> (3E,7E)-Dolabella-3,7-dien-18-ol + Diphosphate (R11832, EC 4.2.3.167)
Geranylgeranyl diphosphate <=> (3E,7E)-Dolathalia-3,7,11-triene + Diphosphate (R11833, EC 4.2.3.168)
trans,trans-Farnesyl diphosphate + H2O <=> 7-epi-alpha-Eudesmol + Diphosphate (R11834, EC 4.2.3.169)
trans,trans-Farnesyl diphosphate + H2O <=> 4-epi-Cubebol + Diphosphate (R11835, EC 4.2.3.170)
trans,trans-Farnesyl diphosphate + H2O <=> (+)-Corvol ether A + Diphosphate (R11836, EC 4.2.3.171)
trans,trans-Farnesyl diphosphate + H2O <=> 10-epi-Juneol + Diphosphate (R11837, EC 4.2.3.172)
trans,trans-Farnesyl diphosphate + H2O <=> tau-Cadinol + Diphosphate (R11838, EC 4.2.3.173)
trans,trans-Farnesyl diphosphate + H2O <=> (2E,6E)-Hedycaryol + Diphosphate (R11839, EC 4.2.3.174)
trans,trans-Farnesyl diphosphate + H2O <=> 10-epi-Cubebol + Diphosphate (R11840, EC 4.2.3.175)
all-trans-Pentaprenyl diphosphate + H2O <=> Sesterfisherol + Diphosphate (R11841, EC 4.2.3.176)
Geranyl diphosphate <=> beta-Thujene + Diphosphate (R11842, EC 4.2.3.177)
all-trans-Pentaprenyl diphosphate <=> Stellata-2,6,19-triene + Diphosphate (R11843, EC 4.2.3.178)
trans,trans-Farnesyl diphosphate <=> Guaia-4,6-diene + Diphosphate (R11844, EC 4.2.3.179)
Geranylgeranyl diphosphate <=> Pseudolaratriene + Diphosphate (R11845, EC 4.2.3.180)
trans,trans-Farnesyl diphosphate <=> Selina-4(15),7(11)-diene + Diphosphate (R11846, EC 4.2.3.181)
trans,trans-Farnesyl diphosphate + H2O <=> (+)-(2S,3R,9R)-Pristinol + Diphosphate (R11847, EC 4.2.3.182)
Copalyl diphosphate + H2O <=> Nezukol + Diphosphate (R11848, EC 4.2.3.183)
trans,trans-Farnesyl diphosphate + H2O <=> 5-Hydroxy-alpha-gurjunene + Diphosphate (R11849, EC 4.2.3.184)
ent-Copalyl diphosphate <=> ent-Atiserene + Diphosphate (R11850, EC 4.2.3.185)
ent-8alpha-Hydroxylabd-13-en-15-yl diphosphate <=> ent-13-epi-Manoyl oxide + Diphosphate (R11851, EC 4.2.3.186)
trans,trans-Farnesyl diphosphate + H2O <=> (2Z,6E)-Hedycaryol + Diphosphate (R11852, EC 4.2.3.187)
all-trans-Pentaprenyl diphosphate <=> beta-Geranylfarnesene + Diphosphate (R11853, EC 4.2.3.188)
all-trans-Hexaprenyl diphosphate <=> beta-Hexaprene + Diphosphate (R11854, EC 4.2.3.188)
all-trans-Heptaprenyl diphosphate <=> beta-Heptaprene + Diphosphate (R11855, EC 4.2.3.188)
Peregrinol diphosphate <=> (13R)-9,13-Epoxylabd-14-ene + Diphosphate (R11856, EC 4.2.3.189)
Copal-8-ol diphosphate <=> Manoyl oxide + Diphosphate (R11857, EC 4.2.3.190)
Geranylgeranyl diphosphate <=> Cycloaraneosene + Diphosphate (R11858, EC 4.2.3.191)
(13E)-Labda-7,13-dien-15-yl diphosphate <=> Labda-7,13(16),14-triene + Diphosphate (R11859, EC 4.2.3.192)
Copalyl diphosphate <=> (12E)-Labda-8(17),12,14-triene + Diphosphate (R11860, EC 4.2.3.193)
ATP + 4-Hydroxybenzoate + Acyl-carrier protein <=> AMP + Diphosphate + 4-Hydroxybenzoyl-[acp] (R11872, EC 6.2.1.50)
5-Fluorodeoxyuridine triphosphate + H2O <=> 5-Fluorodeoxyuridine monophosphate + Diphosphate (R11896, EC 3.6.1.23)
Geranylgeranyl diphosphate <=> Rhizathalene A + Diphosphate (R11920, EC 4.2.3.195)
ATP + 17-(4-Hydroxyphenyl)heptadecanoate + Acyl-carrier protein <=> AMP + Diphosphate + 17-(4-Hydroxyphenyl)heptadecanoyl-[acp] (R11922, EC 6.2.1.51)
ATP + 19-(4-Hydroxyphenyl)nonadecanoate + Acyl-carrier protein <=> AMP + Diphosphate + 19-(4-Hydroxyphenyl)nonadecanoyl-[acp] (R11924, EC 6.2.1.51)
ATP + L-Firefly luciferin + CoA <=> AMP + Diphosphate + L-Firefly luciferyl-CoA (R11926, EC 6.2.1.52)
Dimethylallyl diphosphate + 3 Isopentenyl diphosphate <=> 3 Diphosphate + Nerylneryl diphosphate (R11940, EC 2.5.1.142)
ATP + (-)-Jasmonic acid + L-Amino acid <=> AMP + Diphosphate + Jasmonoyl-L-amino acid (R11950, EC 6.3.2.52)
2-Methylquinolin-4-ol + trans,trans-Farnesyl diphosphate <=> Aurachin D + Diphosphate (R12050, EC 2.5.1.-)
ATP + L-Proline <=> Diphosphate + (L-Prolyl)adenylate (R12056, EC 6.2.1.53)
ATP + Pyridinium-3,5-biscarboxylic acid mononucleotide <=> Diphosphate + 5-Carboxy-1-(5-O-phospho-beta-D-ribofuranosyl)pyridin-1-ium-3-carbonyl adenylate (R12059, EC 4.4.1.37, 4.4.1.45)
[Protein]-L-cysteine + Pyridinium-3,5-biscarboxylic acid mononucleotide + ATP <=> [Protein]-dehydroalanine + Pyridinium-3-carboxy-5-thiocarboxylic acid mononucleotide + AMP + Diphosphate (R12062, EC 4.4.1.37)
ATP + Pyridinium-3-carboxy-5-thiocarboxylic acid mononucleotide <=> Diphosphate + 1-(5-O-Phospho-beta-D-ribofuranosyl)-5-(sulfanylcarbonyl)pyridin-1-ium-3-carbonyl adenylate (R12063, EC 4.4.1.37, 4.4.1.45)
[Protein]-L-cysteine + Pyridinium-3-carboxy-5-thiocarboxylic acid mononucleotide + ATP <=> [Protein]-dehydroalanine + Pyridinium-3,5-biscarboxylic acid mononucleotide + AMP + Diphosphate (R12066, EC 4.4.1.37)
Geranyl diphosphate + 3-[(Z)-2-Isocyanoethenyl]-1H-indole <=> 3-Geranyl-3-[(Z)-2-isocyanoethenyl]-1H-indole + Diphosphate (R12089, EC 2.5.1.146)
ATP + [SAMP]-Gly-Gly <=> Diphosphate + [SAMP]-Gly-Gly-AMP (R12099, EC 2.7.7.100)
ATP + Medium-chain fatty acid + Acyl-carrier protein <=> AMP + Diphosphate + Medium-chain acyl-[acyl-carrier protein] (R12148, EC 6.2.1.47)
L-Tyrosinal + NADP+ + AMP + Diphosphate <=> L-Tyrosine + NADPH + H+ + ATP (R12235, EC 1.2.1.101)
CTP + N5-Phospho-L-glutamine <=> Diphosphate + N5-(Cytidine 5'-diphosphoramidyl)-L-glutamine (R12247, EC 2.7.7.103)
Phytyl diphosphate + 2-Carboxy-1,4-naphthoquinone <=> 2-Phytyl-1,4-naphthoquinone + Diphosphate + CO2 (R12255, EC 2.5.1.130)
ent-Copalyl diphosphate <=> Dolabradiene + Diphosphate (R12258, EC 4.2.3.196)
trans,trans-Farnesyl diphosphate + 2 H2O <=> 7-epi-ent-Eudesmane-5,11-diol + Diphosphate (R12259, EC 4.2.3.197)
trans,trans-Farnesyl diphosphate <=> alpha-Selinene + Diphosphate (R12260, EC 4.2.3.198)
trans,trans-Farnesyl diphosphate <=> (-)-5-Epieremophilene + Diphosphate (R12261, EC 4.2.3.199)
Geranylgeranyl diphosphate <=> beta-Pinacene + Diphosphate (R12269, EC 4.2.3.200)
ATP + UDP-N-acetyl-alpha-D-muramoyl-L-alanyl-L-glutamate + H2O <=> AMP + Diphosphate + UDP-N-acetylmuramoyl-L-alanyl-D-glutamate (R12271, EC 5.1.1.23)
Prephytoene diphosphate + NADPH + H+ <=> Lycopaoctaene + Diphosphate + NADP+ (R12280, EC 2.5.1.148)
2 Geranylgeranyl diphosphate + NADPH + H+ <=> Lycopaoctaene + 2 Diphosphate + NADP+ (R12281, EC 2.5.1.148)
Dimethylallyl diphosphate + Lycopene + Acceptor + H2O <=> Nonaflavuxanthin + Reduced acceptor + Diphosphate (R12283, EC 2.5.1.149)
Dimethylallyl diphosphate + Nonaflavuxanthin + Acceptor + H2O <=> Flavuxanthin + Reduced acceptor + Diphosphate (R12284, EC 2.5.1.149)
Dimethylallyl diphosphate + Lycopene + H2O <=> Dihydroisopentenyldehydrorhodopin + Diphosphate (R12285, EC 2.5.1.150)
Dimethylallyl diphosphate + Isopentenyldehydrorhodopin + H2O <=> Dihydrobisanhydrobacterioruberin + Diphosphate (R12286, EC 2.5.1.150)
ATP + Malonate + CoA <=> AMP + Diphosphate + Malonyl-CoA (R12300, EC 6.2.1.76, 6.2.1.-)
ATP + L-2,3-Diaminopropanoate + Citrate <=> AMP + Diphosphate + 2-[(L-Alanin-3-ylcarbamoyl)methyl]-2-hydroxybutanedioate (R12308, EC 6.3.2.54)
ATP + 2-[(2-Aminoethylcarbamoyl)methyl]-2-hydroxybutanedioate + L-2,3-Diaminopropanoate <=> AMP + Diphosphate + 2-[(L-Alanin-3-ylcarbamoyl)methyl]-3-(2-aminoethylcarbamoyl)-2-hydroxypropanoate (R12311, EC 6.3.2.55)
ATP + 2-[(L-Alanin-3-ylcarbamoyl)methyl]-3-(2-aminoethylcarbamoyl)-2-hydroxypropanoate + 2-Oxoglutarate <=> AMP + Diphosphate + Staphyloferrin B (R12312, EC 6.3.2.56)
N3-Fumaroyl-L-2,3-diaminopropanoate + L-Glutamine + ATP + H2O <=> 3-{[(2E)-4-Amino-4-oxobut-2-enoyl]amino}-L-alanine + L-Glutamate + AMP + Diphosphate (R12352, EC 6.3.5.-)
D-Ornithine + Citrate + ATP <=> N5-Citryl-D-ornithine + AMP + Diphosphate (R12353, EC 6.3.2.58)
N5-Citryl-D-ornithine + Citrate + ATP <=> Staphyloferrin A + AMP + Diphosphate (R12354, EC 6.3.2.57)
Geranylgeranyl diphosphate <=> Hydropyrene + Diphosphate (R12363, EC 4.2.3.201)
Geranylgeranyl diphosphate + H2O <=> Hydropyrenol + Diphosphate (R12364, EC 4.2.3.202)
Geranylgeranyl diphosphate <=> Isoelisabethatriene + Diphosphate (R12365, EC 4.2.3.203)
ATP + Octadecanoic acid <=> Diphosphate + (Stearoyl)adenylate (R12393, EC 6.2.1.57)
ATP + Octadecanoic acid + Peptidyl-carrier protein <=> AMP + Diphosphate + Stearoyl-[(hydroxy)phthioceranic acid synthase] (R12395, EC 6.2.1.57)
ATP + Hexadecanoic acid <=> Diphosphate + (Palmitoyl)adenylate (R12396, EC 6.2.1.57)
ATP + Hexadecanoic acid + Peptidyl-carrier protein <=> AMP + Diphosphate + Palmitoyl-[(hydroxy)phthioceranic acid synthase] (R12398, EC 6.2.1.57)
Anthranilate + L-Tryptophan + L-Alanine + 3 ATP <=> Fumiquinazoline F + 3 AMP + 3 Diphosphate + H2O (R12417, EC 6.3.2.-)
Fumiquinazoline F-indoline-2',3'-diol + L-Alanine + ATP <=> Fumiquinazoline A + AMP + Diphosphate + H2O (R12419, EC 6.3.2.-)
ATP + Octanoic acid + Lipoyl-carrier protein E2 <=> [Lipoyl-carrier protein E2]-N6-octanoyl-L-lysine + AMP + Diphosphate (R12429, EC 6.3.1.20)
ATP + (R)-Lipoate + Glycine cleavage system H <=> Lipoylprotein + AMP + Diphosphate (R12433, EC 6.3.1.20)
ATP + Dihydrolipoate <=> Dihydrolipoyl-AMP + Diphosphate (R12434)
Histidyltryptophyldiketopiperazine + Dimethylallyl diphosphate <=> Roquefortine D + Diphosphate (R12437, EC 2.5.1.-)
Dehydrohistidyltryptophyldiketopiperazine + Dimethylallyl diphosphate <=> Roquefortine C + Diphosphate (R12439, EC 2.5.1.-)
ATP + (R)-Lipoate + Lipoyl-carrier protein E2 <=> Enzyme N6-(lipoyl)lysine + AMP + Diphosphate (R12449, EC 6.3.1.20)
trans,trans-Farnesyl diphosphate + H2O <=> Valerianol + Diphosphate (R12456, EC 4.2.3.204)
ATP + Isophthalate + CoA <=> AMP + Diphosphate + Isophthalyl-CoA (R12485, EC 6.2.1.58)
Pre-sodorifen diphosphate <=> Sodorifen + Diphosphate (R12490, EC 4.2.3.205)
ATP + Marinolic acid <=> AMP + Diphosphate + Marinoloyl-CoA (R12494, EC 6.2.1.60)
ATP + Pseudomonic acid <=> AMP + Diphosphate + Pseudomonoyl-CoA (R12495, EC 6.2.1.60)
2-Hydroxyethylphosphonate + CTP <=> Cytidine 5'-{[hydroxy(2-hydroxyethyl)phosphonoyl]phosphate} + Diphosphate (R12498, EC 2.7.7.104)
5-N-Acetyl-7-N-(D-alanyl)-legionaminic acid + CTP <=> CMP-5-N-acetyl-7-N-(D-alanyl)-legionaminic acid + Diphosphate (R12562, EC 2.7.7.-)
CTP + 5,7-Diacetamido-3,5,7,9-tetradeoxy-L-glycero-D-galacto-non-2-ulosonic acid <=> CMP-5,7-diacetamido-3,5,7,9-tetradeoxy-L-glycero-D-galacto-non-2-ulosonic acid + Diphosphate (R12568, EC 2.7.7.-)
ATP + L-Arginine <=> Diphosphate + (L-Arginyl)adenylate (R12572, EC 6.2.1.63)
L-Arginine + Peptidyl-carrier protein + ATP <=> L-Arginyl-[pcp] + AMP + Diphosphate (R12573, EC 6.2.1.63)
ATP + 3,4-Dihydroxybenzoate + Aryl-carrier protein <=> AMP + Diphosphate + 3,4-Dihydroxybenzoyl-[aryl-carrier protein] (R12575, EC 6.2.1.62)
ATP + 3,4-Dihydroxybenzoate <=> Diphosphate + (3,4-Dihydroxybenzoyl)adenylate (R12576, EC 6.2.1.62)
Selenophosphoric acid + Geranyl diphosphate + tRNA containing 5-[(methylamino)methyl]-2-thiouridylate + H2O <=> 5-Methylaminomethyl-2-selenouridine in tRNA + (2E)-3,7-Dimethylocta-2,6-diene-1-thiol + Diphosphate + Orthophosphate (R12580, EC 2.9.1.3)
Geranyl diphosphate + tRNA containing 5-[(methylamino)methyl]-2-thiouridylate <=> 5-Methylaminomethyl-2-(S-geranyl)thiouridine in tRNA + Diphosphate (R12581, EC 2.9.1.3)
UDP-N-acetyl-D-galactosaminuronic acid + ATP + L-Glutamine + H2O <=> UDP-2-acetamido-2-deoxy-alpha-D-galacturonamide + AMP + L-Glutamate + Diphosphate (R12590, EC 6.3.5.-)
Spermidine + Citrate + ATP <=> N-Citryl-spermidine + AMP + Diphosphate (R12596, EC 6.3.2.-)
N-Citryl-spermidine + Spermidine + ATP <=> N8,N'8-Citryl-bis(spermidine) + AMP + Diphosphate (R12598, EC 6.3.2.-)
N1-(3,4-Dihydroxybenzoyl)-N8-citryl spermidine + Spermidine + ATP <=> N1-(3,4-Dihydroxybenzoyl)-N8,N'8-citryl-bis(spermidine) + AMP + Diphosphate (R12599, EC 6.3.2.-)
Neryl diphosphate + Isopentenyl diphosphate <=> Diphosphate + 2-cis,6-cis-Farnesyl diphosphate (R12638, EC 2.5.1.142, 2.5.1.92)
2-cis,6-cis-Farnesyl diphosphate + Isopentenyl diphosphate <=> Diphosphate + Nerylneryl diphosphate (R12639, EC 2.5.1.142)
ATP + Salicylate <=> (Salicyl)adenylate + Diphosphate (R12640, EC 6.2.1.61, 6.2.1.65)
ATP + Salicylate + CoA <=> AMP + Diphosphate + 2-Hydroxybenzoyl-CoA (R12642, EC 6.2.1.65)
Phosphoenolpyruvate + GTP <=> Enolpyruvoyl-2-diphospho-5'-guanosine + Diphosphate (R12646, EC 2.7.7.105)
3-Phospho-D-glycerate + GTP <=> 3-(D-Glyceryl)-diphospho-5'-guanosine + Diphosphate (R12647, EC 2.7.7.106)
Tuberculosinyl diphosphate + Adenosine <=> 1-Tuberculosinyladenosine + Diphosphate (R12669, EC 2.5.1.153)
Neryl diphosphate + H2O <=> Nerol + Diphosphate (R12672, EC 3.1.7.13)
sn-Glycerol 1-phosphate + all-trans-Heptaprenyl diphosphate <=> Heptaprenylglyceryl phosphate + Diphosphate (R12699, EC 2.5.1.-)
ATP + Glycine <=> Diphosphate + Glycyl-AMP (R12721, EC 6.2.1.66)
ATP + Glycine + Peptidyl-carrier protein <=> AMP + Diphosphate + Glycyl-[peptidyl-carrier protein] (R12723, EC 6.2.1.66)
ATP + L-Alanine <=> Diphosphate + (L-Alanyl)adenylate (R12725, EC 6.2.1.67)
ATP + L-Alanine + Peptidyl-carrier protein <=> AMP + Diphosphate + L-Alanyl-[peptidyl-carrier protein] (R12727, EC 6.2.1.67)
ATP + L-Glutamate <=> Diphosphate + (L-Glutamyl)adenylate (R12728, EC 6.2.1.68)
ATP + L-Glutamate + Peptidyl-carrier protein <=> AMP + Diphosphate + L-Glutamyl-[peptidyl-carrier protein] (R12730, EC 6.2.1.68)
ATP + L-Cysteine <=> Diphosphate + (L-Cysteinyl)adenylate (R12765, EC 6.2.1.69)
ATP + L-Cysteine + Peptidyl-carrier protein <=> AMP + Diphosphate + L-Cysteinyl-protein (R12767, EC 6.2.1.69)
ATP + L-Threonine <=> Diphosphate + (L-Threonyl)adenylate (R12772, EC 6.2.1.70)
ATP + L-Threonine + Peptidyl-carrier protein <=> AMP + Diphosphate + L-Threonyl-[L-threonyl-carrier protein] (R12774, EC 6.2.1.70)
ATP + 2,3-Dihydroxybenzoate + Aryl-carrier protein <=> AMP + Diphosphate + 2,3-Dihydroxybenzoyl-[aryl-carrier protein] (R12777, EC 6.2.1.71)
ATP + L-Serine <=> Diphosphate + (L-Seryl)adenylate (R12779, EC 6.2.1.72)
ATP + L-Serine + Peptidyl-carrier protein <=> AMP + Diphosphate + L-Seryl-[peptidyl-carrier protein] (R12781, EC 6.2.1.72)
ATP + L-Tryptophan <=> Diphosphate + (L-Tryptophyl)adenylate (R12782, EC 6.2.1.73)
ATP + L-Tryptophan + Peptidyl-carrier protein <=> AMP + Diphosphate + L-Tryptophyl-[peptidyl-carrier protein] (R12784, EC 6.2.1.73)
ATP + 3-Amino-5-hydroxybenzoate + Acyl-carrier protein <=> 3-Amino-5-hydroxybenzoyl-[acyl-carrier protein] + AMP + Diphosphate (R12789, EC 6.2.1.74)
ATP + Salicylate + Peptidyl-carrier protein <=> AMP + Diphosphate + Salicyl-[peptidyl-carrier protein] (R12805, EC 6.2.1.61)
ATP + D-Alanine + G13185 <=> AMP + Diphosphate + G13186 (R12812, EC 6.1.1.13)
GTP + alpha-D-Arabinopyranose 1-phosphate <=> Diphosphate + GDP-D-arabinopyranose (R12825, EC 2.7.7.-)
ATP + D-Alanine + alpha-Glycosylated WTA <=> AMP + Diphosphate + G13180 (R12863, EC 6.1.1.13)
ATP + D-Alanine + beta-Glycosylated WTA <=> AMP + Diphosphate + G13171 (R12867, EC 6.1.1.13)
ATP + D-Alanine + alpha-O-GlcNAcylated WTA <=> AMP + Diphosphate + G13175 (R12871, EC 6.1.1.13)
ATP + D-Alanine + beta-O-GlcNAcylated WTA <=> AMP + Diphosphate + G13177 (R12873, EC 6.1.1.13)
ATP + D-Alanine + G13178 <=> AMP + Diphosphate + G13179 (R12875, EC 6.1.1.13)
Bergaptol + Geranyl diphosphate <=> Bergamottin + Diphosphate (R12881, EC 2.5.1.-)
ATP + D-Alanine + G13192 <=> AMP + Diphosphate + G13193 (R12904, EC 6.1.1.13)
ATP + 3-Amino-2-hydroxy-4-methoxybenzoate + Nitrite <=> AMP + Diphosphate + Cremeomycin + H2O (R12943, EC 6.7.1.1)
2 ATP + 2 Cob(II)alamin + [Reduced NADPH---hemoprotein reductase] <=> 2 Diphosphate + 2 Orthophosphate + 2 Cobamide coenzyme + [Oxidized NADPH---hemoprotein reductase] (R12945, EC 2.5.1.154)
ATP + Indole-3-acetate + CoA <=> AMP + Diphosphate + S-2-(Indol-3-yl)acetyl-CoA (R12968, EC 6.2.1.75)
UTP <=> 3',5'-Cyclic UMP + Diphosphate (R12998, EC 4.6.1.26)
all-trans-Pentaprenyl diphosphate + sn-Glycerol 1-phosphate <=> sn-3-O-(Farnesylgeranyl)glycerol 1-phosphate + Diphosphate (R13006, EC 2.5.1.155)
all-trans-Pentaprenyl diphosphate + sn-3-O-(Farnesylgeranyl)glycerol 1-phosphate <=> 2,3-Bis-O-(geranylfarnesyl)-sn-glycerol 1-phosphate + Diphosphate (R13007, EC 2.5.1.156)
Sulfoacetate + CoA + ATP <=> Sulfoacetyl-CoA + AMP + Diphosphate (R13030, EC 6.2.1.-)
Geranylgeranyl diphosphate <=> (-)-Cyatha-3,12-diene + Diphosphate (R13099, EC 4.2.3.206)
Geranylgeranyl diphosphate + H2O <=> Neoverrucosan-5beta-ol + Diphosphate (R13100, EC 4.2.3.207)
Geranylgeranyl diphosphate + H2O <=> Verrucosan-2beta-ol + Diphosphate (R13101, EC 4.2.3.208)
Geranylgeranyl diphosphate <=> (R)-Axinyssene + Diphosphate (R13102, EC 4.2.3.209)
Geranylgeranyl diphosphate <=> Lydicene + Diphosphate (R13103, EC 4.2.3.210)
trans,trans-Farnesyl diphosphate <=> (+)-exo-beta-Bergamotene + Diphosphate (R13104, EC 4.2.3.211)
3 ATP + NADPH + 4 CO2 + NADH + 4 Reduced ferredoxin + Hydroquinone + 6 H+ <=> 2 ADP + AMP + NADP+ + Oxaloacetate + 2 Orthophosphate + Diphosphate + NAD+ + 4 Oxidized ferredoxin + Quinone (R13207)
5 ATP + 6 NADPH + 3 HCO3- + Quinone + 6 H+ <=> 3 ADP + 2 AMP + 6 NADP+ + Pyruvate + 3 Orthophosphate + 2 Diphosphate + Hydroquinone + H2O (R13209)
3 ATP + 2 NADPH + 2 CO2 + CoA + 2 Reduced ferredoxin + Hydroquinone + H2O + 4 H+ <=> ADP + 2 AMP + 2 NADP+ + Acetyl-CoA + 3 Orthophosphate + Diphosphate + 2 Oxidized ferredoxin + Quinone (R13210)
4 ATP + 5 NADPH + 2 HCO3- + CoA + NAD+ + 4 H+ <=> 2 ADP + 2 AMP + 5 NADP+ + Acetyl-CoA + 2 Orthophosphate + 2 Diphosphate + NADH + H2O (R13211)
trans,trans-Farnesyl diphosphate + H2O <=> (+)-delta-Cadinol + Diphosphate (R13226, EC 4.2.3.212)
all-trans-Hexaprenyl diphosphate + H2O <=> Colleterpenol + Diphosphate (R13228, EC 4.2.3.213)
Geranylgeranyl diphosphate <=> (5R,12R,14S)-Dolasta-1(15),8-diene + Diphosphate (R13229, EC 4.2.3.214)
Geranylgeranyl diphosphate <=> delta-Araneosene + Diphosphate (R13230, EC 4.2.3.215)
all-trans-Pentaprenyl diphosphate <=> Somaliensene A + Diphosphate (R13231, EC 4.2.3.216)
all-trans-Pentaprenyl diphosphate <=> (-)-Somaliensene B + Diphosphate (R13232, EC 4.2.3.217)
Geranylgeranyl diphosphate <=> Variediene + Diphosphate (R13234, EC 4.2.3.218)
all-trans-Pentaprenyl diphosphate <=> (2E)-alpha-Cericerene + Diphosphate (R13235, EC 4.2.3.219)
ATP + 3-Aminoavenalumate + Nitrite <=> AMP + Diphosphate + 3-Diazoavenalumate + H2O (R13241, EC 6.7.1.2)
ATP + Meromycolic acid + Acyl-carrier protein <=> AMP + Diphosphate + Meromycoloyl-[acp Pks13] (R13274, EC 6.2.1.-)
all-trans-Hexaprenyl diphosphate <=> Talaropentaene + Diphosphate (R13292, EC 4.2.3.220)
all-trans-Hexaprenyl diphosphate <=> Macrophomene + Diphosphate (R13293, EC 4.2.3.221)
Geranylgeranyl diphosphate <=> Phomopsene + Diphosphate (R13294, EC 4.2.3.222)
Geranylgeranyl diphosphate <=> Bonnadiene + Diphosphate (R13295, EC 4.2.3.223)
Geranylgeranyl diphosphate <=> Allokutznerene + Diphosphate (R13296, EC 4.2.3.224)
Geranylgeranyl diphosphate <=> Cattleyene + Diphosphate (R13300, EC 4.2.3.225)
Dimethylallyl diphosphate + 5 Isopentenyl diphosphate <=> all-trans-Hexaprenyl diphosphate + 5 Diphosphate (R13302, EC 2.5.1.158)
Dimethylallyl diphosphate + Hapalindole G <=> Ambiguine A + Diphosphate (R13303, EC 2.5.1.159)
Dimethylallyl diphosphate + Hapalindole U <=> Ambiguine H + Diphosphate (R13304, EC 2.5.1.159)
2-cis,6-trans-Farnesyl diphosphate <=> (+)-2-epi-Prezizaene + Diphosphate (R13310, EC 4.2.3.226)
2-cis,6-trans-Farnesyl diphosphate <=> (-)-alpha-Cedrene + Diphosphate (R13311, EC 4.2.3.227)
Geranyl diphosphate <=> (Z)-beta-Ocimene + Diphosphate (R13312, EC 4.2.3.228)
ent-Copalyl diphosphate <=> ent-Beyerene + Diphosphate (R13313, EC 4.2.3.229)
ATP + 2 N1-Hydroxy-N1-succinylputrescine <=> AMP + Diphosphate + Pre-putrebactin (R13315, EC 6.3.2.63)
ATP + Pre-putrebactin <=> AMP + Diphosphate + Putrebactin (R13316, EC 6.3.2.63)
2 ATP + 2 N1-Hydroxy-N1-succinylputrescine <=> 2 AMP + 2 Diphosphate + Putrebactin (R13317, EC 6.3.2.63)
ATP + 2 N1-Hydroxy-N1-succinylcadaverine <=> AMP + Diphosphate + Bisucaberin B (R13318, EC 6.3.2.64)
ATP + Bisucaberin B <=> AMP + Diphosphate + Bisucaberin (R13319, EC 6.3.2.64)
2 ATP + 2 N1-Hydroxy-N1-succinylcadaverine <=> 2 AMP + 2 Diphosphate + Bisucaberin (R13320, EC 6.3.2.64)
2 ATP + 2 L-Glutamine + 2 FMN <=> 2 AMP + 2 Diphosphate + 2 3-Amino-1,5-dihydropyridine-2,6-dione + 2 Reduced FMN (R13353, EC 4.3.3.9)
2 ATP + 2 L-Glutamine + Oxygen + 2 FMN <=> 2 AMP + 2 Diphosphate + Indigoidine + 2 H2O + 2 Reduced FMN (R13355, EC 4.3.3.9)
(25R)-3-Oxocholest-4-en-26-oate + ATP + CoA <=> (25R)-3-Oxocholest-4-en-26-oyl-CoA + AMP + Diphosphate (R13461, EC 6.2.1.42)
ATP + L-beta-Phenylalanine + CoA <=> AMP + Diphosphate + beta-Phenylalanoyl-CoA (R13496, EC 6.2.1.78)
ATP + L-beta-Phenylalanine <=> Diphosphate + (3R)-beta-Phenylalanineadenylate (R13497, EC 6.2.1.78)
2 ATP + 2 3-(4-Hydroxyphenyl)pyruvate <=> 2 AMP + 2 Diphosphate + Atromentin (R13505, EC 6.4.1.10)
ATP + 3-(4-Hydroxyphenyl)pyruvate + Peptidyl-carrier protein <=> AMP + Diphosphate + 3-(4-Hydroxyphenyl)pyruvoyl-[pcp] (R13506, EC 6.4.1.10)
ATP + 3-(4-Hydroxyphenyl)pyruvate + 3-(4-Hydroxyphenyl)pyruvoyl-[pcp] <=> AMP + Diphosphate + Atromentin + Peptidyl-carrier protein (R13507, EC 6.4.1.10)
2 ATP + 2 Phenylpyruvate <=> 2 AMP + 2 Diphosphate + Polyporic acid (R13509, EC 6.4.1.11)
ATP + Phenylpyruvate + Peptidyl-carrier protein <=> AMP + Diphosphate + 3-Pheny-2-oxopropanoyl-[pcp] (R13510, EC 6.4.1.11)
ATP + Phenylpyruvate + 3-Pheny-2-oxopropanoyl-[pcp] <=> AMP + Diphosphate + Polyporic acid + Peptidyl-carrier protein (R13511, EC 6.4.1.11)
GTP + 6-Carboxymethyl-3,5-dimethyl-4-hydroxypyridin-2-ol <=> Guanylylpyridinol + Diphosphate (R13518, EC 2.7.7.109)
ATP + Guanylylpyridinol <=> Guanylylpyridinol adenylate + Diphosphate (R13520, EC 2.7.7.110)
2 ATP + 2 Indolepyruvate <=> 2 AMP + 2 Diphosphate + Didemethylasterriquinone D (R13526, EC 6.4.1.12)
ATP + Indolepyruvate + Peptidyl-carrier protein <=> ATP + Diphosphate + (Indol-3-yl)pyruvoyl-[peptidyl-carrier protein] (R13527, EC 6.4.1.12)
ATP + Indolepyruvate + (Indol-3-yl)pyruvoyl-[peptidyl-carrier protein] <=> ATP + Diphosphate + Didemethylasterriquinone D + Peptidyl-carrier protein (R13528, EC 6.4.1.12)
[Protein]-L-cysteine + Pyridinium-3,5-biscarboxylic acid mononucleotide + ATP + Reduced acceptor <=> [Protein]-L-cysteine + Pyridinium-3-carboxy-5-thiocarboxylic acid mononucleotide + AMP + Diphosphate + Acceptor (R13530, EC 4.4.1.45)
[Protein]-L-cysteine + Pyridinium-3-carboxy-5-thiocarboxylic acid mononucleotide + ATP + Reduced acceptor <=> [Protein]-L-cysteine + Pyridinium-3,5-bisthiocarboxylate mononucleotide + AMP + Diphosphate + Acceptor (R13532, EC 4.4.1.45)
ATP + L-Lysine + [L-Lysyl-carrier protein] <=> AMP + Diphosphate + L-Lysyl-[L-lysyl-carrier protein] (R13534, EC 6.2.1.77)
ATP + L-Lysine <=> Diphosphate + (L-Lysyl)adenylate (R13535, EC 6.2.1.77)

## Pathways
Oxidative phosphorylation (map00190)
Parkinson disease (map05012)
Pathways of neurodegeneration - multiple diseases (map05022)

## Cross-references
CAS: 2466-09-3
PubChem: 3315
KNApSAcK: C00019561
PDB-CCD: DPO[PDBj] POP[PDBj] PPV[PDBj]
NIKKAJI: J43.595C
